Organism: Homo sapiens
Category: Drug Action

Compounds and other labels in the diagram
Manganese

Pathway: Manganese Drug Metabolism Action Pathway (PW145772)